SynGO synapse annotation of Plk2
GO-CAM causal activity model. Organism: Rattus norvegicus.
Rationale: Figure 1-3: in COS-7 cells, SNK (PLK2) interacts with, and can degrate, postsynaptic protein SPAR (SIPA1L1). Further, SNK inhibits SPAR-mediated reorganization of actin cytoskeleton. Figure 4: immunofluorescence stainings in cultured hippocampal neurons showed overexpressed SNK is localized to dendritic spines and induces loss of SPAR, PSD-95 (DLG4), and Bassoon (BSN). Figure 5: overexpressed SNK induces loss of dendritic spines and increased filopodia in cultured hippocampal neurons. Figure 6: Synaptic activity induces endogenous SNK and leads to loss of SPAR and PSD-95.. Experimental description: M&M: "Primary hippocampal neurons were prepared as described (1)." PMID:11502259 --> "For spine morphology studies, hippocampal primary neuronal cultures prepared from embryonic day (E) 18-19 rat embryos were plated at high density"
Gene products: Plk2

Annotated activities:
1. activity of Plk2 [PMID 14576440]
   part of: regulation protein catabolic process at postsynapse [PMID 14576440]